V-SRC
Rous sarcoma virus subgroup C, iPTMnet

Note: the organism is that of the substrates

Substrates (phosphorylation sites) (1):
- V-SRC: Y416 (UniProt); PMID 6264320
